Reaction: 1,4-Dihydroxy-2-naphthoate + all-trans-Octaprenyl diphosphate <-> CO2 + Diphosphate + 2-Demethylmenaquinone (SABIO-RK)
Pathways: Ubiquinone and other terpenoid-quinone biosynthesis
KEGG Reaction: R05617